Text mining of the figure suggests these Homo sapiens genes: KLF4, CCND1, PIK3R1, CREBBP, RELA, CREM, MYCN, MYC, ITGAX, DUSP10, MAX, FOS, SP1, PTGS2, JUN, NFE2, ID2, GZMH, PRKCH, TXN, MAP2K3, BCL2, THBS1, SIAH1, PPP2CA, DUSP3, ID3, CYCS, IGF2R, GZMB, TRADD, TP53, BID, SUMO2, DUSP2, VIM, SUMO3, ATF2, YY1

Caption: Network graph showing interactions between ID2 and ID3 and their MIC-inferred ‘target’ genes regulating cell death. MIC-inferred apoptosis target genes, denoted by green nodes connected to ID2/ID3 by blue edges, were compiled from apoptosis pathway target genes in Additional file : Table S4. Green edges define protein-protein interactions, curated from the String database []. Pink edges denote literature-validated regulatory interactions mined from the UniHI database [] that have been expanded to include first-neighbour interactions with additional targets as either pink nodes (not MIC-inferred target genes) or as grey (ID3) or white (ID2) MIC-inferred target genes listed in Additional file : Table S3. A Cytoscape network graph circle layout is shown.
Paper: ID helix-loop-helix proteins as determinants of cell survival in B-cell chronic lymphocytic leukemia cells in vitro. Sarah Weiler, et al. Mol Cancer. 2015;14(1):30. PMC4320821, F4
Pathway figure: Network graph showing interactions between ID2 and ID3 and their MIC-inferred ‘target’ genes regulating cell death
